chitin degradation III (Serratia) (MetaCyc pathway; reactions matched in BKMS-react)

- chitinase (EC 3.2.1.14) [Homo sapiens CHIA, CHIT1; Mus musculus Chia, Chit1; Saccharomyces cerevisiae S288C CTS2, CTS1, CRH1, UTR2; Escherichia coli K-12 chiA; Arabidopsis thaliana At2g43580, At2g43590, EP3, At2g43610, At2g43620, CHIB1, CHI-B, ChiC, CHI]; protein O-GlcNAcase (EC 3.2.1.169) [Homo sapiens OGA; Mus musculus Oga]; beta-glucosidase (EC 3.2.1.21) [Homo sapiens GBA3; Escherichia coli K-12 bglX; Arabidopsis thaliana BGLU1, BGLU2, BGLU3, BGLU4, BGLU5, BGLU6, BGLU7, BGLU8, BGLU9, BGLU10, BGLU11, BGLU12]; beta-N-acetylhexosaminidase (EC 3.2.1.52) [Homo sapiens HEXA, HEXB, HEXD; Mus musculus Chil3, Hexa, Hexb, Hexd; Escherichia coli K-12 nagZ; Arabidopsis thaliana HEXO1, HEXO2, HEXO3; Bacillus subtilis subsp. subtilis str. 168 nagZ]: GlcNAc beta(1-4)GlcNAc + H2O = N-acetyl-D-glucosamine + N-acetyl-D-glucosamine
   note: natural substrates
   ids: KEGG R00022,R06141; MetaCyc RXN-12625; SABIO-RK 615; BRENDA BS259847,BS412085
- chitinase (EC 3.2.1.14) [Homo sapiens CHIA, CHIT1; Mus musculus Chia, Chit1; Saccharomyces cerevisiae S288C CTS2, CTS1, CRH1, UTR2; Escherichia coli K-12 chiA; Arabidopsis thaliana At2g43580, At2g43590, EP3, At2g43610, At2g43620, CHIB1, CHI-B, ChiC, CHI]: chitin + H2O = chitodextrin
   note: natural substrates
   ids: MetaCyc 3.2.1.14-RXN
- lytic chitin monooxygenase (EC 1.14.99.53): chitin + dioxygen + reduced two electron carrier = [(1rarr4)-beta-N-acetyl-D-glucosaminyl]n-(1rarr4)-2-(acetylamino)-2-deoxy-D-glucono-1,5-lactone + chitodextrin + oxidized electron carrier + H2O
   note: natural substrates, generic, polymer
   ids: MetaCyc RXN-18080
- exo-chitinase (non-reducing end) (EC 3.2.1.200) [Arabidopsis thaliana ChiC]; exo-chitinase (reducing end) (EC 3.2.1.201): chitodextrin + H2O = N,N'-diacetylchitobiose
   note: Enzymes that cleave |FRAME: CHITOBIOSE| from |FRAME: CHITIN chitin| or |FRAME: Chitodextrins chitin oligosaccharides| are referred to as exochitinases. The equation for this reaction may also be written as: [GlcNAc]n + H2O = [GlcNAc]n-2 + [GlcNAc]2.; natural substrates
   ids: MetaCyc RXN-12309,RXN-18083
- no enzyme assigned: [(1rarr4)-beta-N-acetyl-D-glucosaminyl]n-(1rarr4)-2-(acetylamino)-2-deoxy-D-glucono-1,5-lactone + H2O = [(1rarr4)-beta-N-acetyl-D-glucosaminyl]n-(1rarr4)-N-acetyl-2-deoxy-2-amino-D-gluconate + H+
   note: natural substrates, polymer
   ids: MetaCyc RXN-18079
- exo-chitinase (non-reducing end) (EC 3.2.1.200) [Arabidopsis thaliana ChiC]: [(1rarr4)-beta-N-acetyl-D-glucosaminyl]n-(1rarr4)-N-acetyl-2-deoxy-2-amino-D-gluconate + H2O = N,N'-diacetylchitobiose + N-acetyl-D-glucosaminate
   note: Enzymes that cleave |FRAME: CHITOBIOSE| from |FRAME: CHITIN chitin| or |FRAME: Chitodextrins chitin oligosaccharides| are referred to as exochitinases. The equation for this reaction may also be written as: [GlcNAc]n + H2O = [GlcNAc]n-2 + [GlcNAc]2.; natural substrates, polymer
   ids: MetaCyc RXN-18084
Gene names in square brackets are Swiss-Prot proteins with that EC number.